MNXR160668: D Amino acid dehydrogenase phe D

Reaction: D-phenylalanine (MNXM1093965) + FAD (MNXM1364149) + H2O (WATER) = FADH2 (MNXM1105762) + NH4(+) (MNXM729302) + 3-phenylpyruvate (MNXM730221)
Not balanced or not checked.
Compounds:
- D-phenylalanine (MNXM1093965; biggM:phe__D)
- FAD (MNXM1364149; chebi:57692), C27H33N9O15P2, charge 0, SMILES CC1=CC2=C(C=C1C)N(C[C@H](O)[C@H](O)[C@H](O)COP(=O)(O)OP(=O)(O)OC[C@H]1O[C@@H](N3C=NC4=C3N=CN=C4N)[C@H](O)[C@@H]1O)C1=NC(=O)NC(=O)C1=N2
- H2O (WATER; mnx:WATER), H2O, charge 0, SMILES [H]O[H]
- FADH2 (MNXM1105762; chebi:58307), C27H33N9O15P2, charge -2, SMILES CC1=CC2=C(C=C1C)N(C[C@H](O)[C@H](O)[C@H](O)COP(=O)([O-])OP(=O)([O-])OC[C@H]1O[C@@H](N3C=NC4=C3N=CN=C4N)[C@H](O)[C@@H]1O)C1=C(N2)C(=O)NC(=O)N1
- NH4(+) (MNXM729302; chebi:28938), H4N, charge 1, SMILES [H][N+]([H])([H])[H]
- 3-phenylpyruvate (MNXM730221; chebi:18005), C9H7O3, charge -1, SMILES O=C([O-])C(=O)CC1=CC=CC=C1

The same reaction in each source database:
- BiGG PHET (D Amino acid dehydrogenase phe D): Flavin adenine dinucleotide reduced + Ammonium + Phenylpyruvate = Flavin adenine dinucleotide oxidized + H2O H2O + D-phenylalanine
